EC 3.1.1.111: phosphatidylserine sn-1 acylhydrolase (BRENDA)
KEGG pathways: Glycerophospholipid metabolism

Protein in Homo sapiens: PLA1A (Q53H76) [Aoki 2007, Hosono 2010, Nakamura 2010, Sawada 2019, Guo 2015]; PLA1A (Q53H76) (existence of two alternative splicing forms) [Nagai 1999]; LIPI (Q6XZB0) (testis-specific isoform PS-PLAbeta) [Hiramatsu 2003]
Natural substrates and products in Homo sapiens: a 1-acyl-2-lyso-phosphatidylserine + H2O -> glycerophosphoserine + a fatty acid [Nagai 1999]; a phosphatidylserine + H2O -> a 2-acyl-1-lyso-phosphatidylserine + a fatty acid [Nagai 1999]; an alternative splicing 376-amino acid product lacks two-thirds of the C-terminal domain of PS-PLA1 hydrolyzes exclusively lyso-phosphatidylserine but not phosphatidylserine appreciably. Phosphatidylcholine, phosphatidylethanolamine, phosphatidic acid, and their lyso derivatives are not hydrolyzed at all by the variant [Nagai 1999]
Substrates and products in Homo sapiens: 1-oleoyl-2-lyso-phosphatidic acid + H2O -> sn-glycerol-1-phosphate + oleate [Nagai 1999]; 1-oleoyl-2-lyso-phosphatidylcholine + H2O -> glycerophosphocholine + oleate [Nagai 1999]; 1-oleoyl-2-lyso-phosphatidylethanolamine + H2O -> glycerophosphoethanolamine + oleate [Nagai 1999]; 1-oleoyl-2-lyso-phosphatidylserine + H2O -> glycerophosphoserine + oleate [Nagai 1999]; 1-palmitoyl-2-oleoyl-sn-glycero-phosphatic acid + H2O -> 2-oleyl-1-lysophosphatidic acid + palmitate [Hiramatsu 2003]; phosphatidic acid + H2O -> lysophosphatidic acid + a fatty acid [Hiramatsu 2003]
Inhibitors (-) in Homo sapiens: vanadate (completely inhibits the activity, EC50 value 0.01 mM) [Hiramatsu 2003]
Function in Homo sapiens: physiological function (review on extracellular PLA1s including phosphatidylserine-specific PLA1, membrane-associated phosphatidic acid-selective mPA-PLA1alpha and mPA-PLA1beta. The tertiary structures of lipases show two surface loops, the lid and the beta9 loop. The lid and the beta9 loop cover the active site in its closed conformation. Phosphatidylserine-specific PLA1, membrane-associated phosphatidic acid-selective mPA-PLA1alpha and mPA-PLA1beta have short lids and short loops. They specifically hydrolyze phospatidylserine and phosphatidic acid, respectively, producing their corresponding lysophospholipids) [Aoki 2007]; physiological function (both wild-type and the natural splicing variant bind to heparin. The heparin binding site is located in N-terminal region of the enzyme) [Nagai 1999]; physiological function (isoform Ps-PLA1beta shows high affinity to heparin) [Hiramatsu 2003]; physiological function (PLA1A is upregulated by hepatitis C virus HCV infection, and PLA1A knockdown significantly reduces J399EM (genotype 2a) HCV propagation at the assembly step but not the entry, RNA replication, and protein translation steps of the life cycle. PLA1A has a role in the interaction of viral proteins NS2-E2 and NS2-NS5A. PLA1A stabilizes the nonstructural proteins NS2/NS5A dotted structure during infection) [Guo 2015]
Expression in Homo sapiens: down-regulated (corticosteroids, prednisolone, 6alpha-methylprednisolone, dexamethasone, and beclomethasone inhibite PS-PLA1 expression with half-maximal inhibitory concentrations less than 3.0 nM. Methotrexate, cyclosporine A, tacrolimus, 6-mercaptopurine, and mycophenoic acid show either a weak or moderate inhibition) [Hosono 2010]; up-regulated (expression is enhanced in THP-1 derived macrophages stimulated with lipopolysaccharide. Other toll-like receptor ligands (TLR2, 3, 5, 7, and 9) do not show a significant induction of PS-PLA1 mRNA) [Hosono 2010]
Localisation in Homo sapiens: extracellular [Aoki 2007]; plasma membrane [Hiramatsu 2003]
Source tissue in Homo sapiens: macrophage (THP-1-derived macrophage) [Hosono 2010]; blood serum [Nakamura 2010, Sawada 2019]; mRNAs for both wild-type and splicing variant are detected in human fibroblast, keratinocyte, melanoma, HepG2, and HeLa cells [Nagai 1999]; transcripts are detected in various human tissues, including skeletal muscle, kidney, small intestine, spleen, and testis. The amount of the splicing variant in these tissues is about 10 to 20% that of the wild-type [Nagai 1999]; testis (specifically expressed in testis) [Hiramatsu 2003]; Huh-7.5.1 cell [Guo 2015]
Variants in Homo sapiens: S159A (inactive) [Hiramatsu 2003]
Subunits in Homo sapiens: x * 55000, SDS-PAGE, recombinant protein [Hiramatsu 2003]
Cloning in Homo sapiens: expression in baculovirus system [Nakamura 2010]; expression in Sf9 cell, HeLa cell, CHO-K1 cell [Hiramatsu 2003]
Purification in Homo sapiens: membrane-associated mPA-PLA1 is insoluble in solubilization by 1% Triton X-100 and is detected in Triton X-100-insoluble buoyant fractions of sucrose gradients [Hiramatsu 2003]
Application in Homo sapiens: analysis (immunoassay for determination of enzyme in blood serum samples. The mean standard deviation of the serum PS-PLA1 antigen concentration in 191 healthy subjects is 33.8 +- 16.6 microg/l. The concentration is significantly higher among men (13.8-80.6 microg/l) than among women (12.1-68.8 microg/l)) [Nakamura 2010]; medicine (blood serum PS-PLA1 level is significantly higher in systemic lupus erythematosus (SLE) patients than in healthy controls, active rheumatoid arthritis and Sjoegren's syndrome patients. Although PS-PLA1 is significantly elevated in systemic sclerosis and Sjoegren's syndrome patients compared with healthy controls, PS-PLA1 is significantly higher in untreated SLE patients than in treated SLE patients and disease control patients. A cut-off value of 18.2 ng/ml distinguishes untreated SLE from disease control, with sensitivity and specificity of 71.4% and 57.5%, respectively. PS-PLA1 is significantly correlated with SLE Disease Activity Index (SLEDAI) and immunoglobulin G (IgG), and inversely correlated with white blood cell counts, lymphocyte counts, total complement hemolytic activity (CH50), complements C3, and C4 in SLE patients overall) [Sawada 2019]; medicine (during infection with hepatitis C virus, PLA1A plays an important role in bridging the membrane-associated NS2-E2 complex and the NS5A-associated replication complex via its interaction with E2, NS2, and NS5A) [Guo 2015]
Names used in Homo sapiens: PLA1 [Nagai 1999]; PS-PLA1 [Nagai 1999]; lipase member I [Hiramatsu 2003]; LIPI [Hiramatsu 2003]; PS-PLA1beta [Hiramatsu 2003]

Protein in Rattus norvegicus: studied in [oki 2002, Hosono 2001a]; Pla1a (P97535) [Sato 1997, Hosono 2001b]
Natural substrates and products in Rattus norvegicus: phosphatidylserine + H2O -> 2-acylglycerophosphoserine + a carboxylate [oki 2002]; phosphatidylserine + H2O; comment, then products: PS-PLA1 stimulates histamine release from peritoneal mast cells through production of 2-acyl-1-glycerophosphoserine 2-acyl-1-glycerophosphoserine + a carboxylate [Hosono 2001a]; a 1-acyl-2-lyso-phosphatidylserine + H2O -> glycerophosphoserine + a fatty acid [Hosono 2001b]; a phosphatidylserine + H2O -> a 2-acyl-1-lyso-phosphatidylserine + a fatty acid [Hosono 2001b]
Substrates and products in Rattus norvegicus: 1-acyl-2-lysophosphatidylserine + H2O -> sn-glycerol-phosphoserine + a carboxylate [oki 2002]; phosphatidylserine + H2O -> 2-acyl-1-glycerophosphoserine + a carboxylate [Hosono 2001a]; phosphatidylserine + H2O PS-PLA1 stimulates histamine release from peritoneal mast cells through production of 2-acyl-1-glycerophosphoserine; products: 2-acyl-1-glycerophosphoserine + a carboxylate [Hosono 2001a]; 1-oleoyl-sn-glycero-3-phophoserine + H2O -> glycerophosphoserine + oleate [Sato 1997]; enzyme hydrolyzes a fatty acyl residue at the sn-1 position of lysophosphatidylserine and phosphatidylserine, but does not appreciably hydrolyze phosphatidylcholine, phosphatidylethanolamine, phosphatidylinositol, phosphatidic acid, and triglyceride [Sato 1997]
Inhibitors (-) in Rattus norvegicus: diisopropyl fluorophosphate [Sato 1997]
Specific activity in Rattus norvegicus: 2.6 µmol/min/mg (phosphatidylserine hydrolysis) [oki 2002]; 3.1 µmol/min/mg (1-acyl-2-lysophosphatidylserine hydrolysis) [oki 2002]; 1800 µmol/min/mg (substrate 1-oleoyl-sn-glycero-3-phophoserine, pH 7.5, 37°C) [Sato 1997]
Function in Rattus norvegicus: physiological function (enzyme stimulates histamine release from rat peritoneal mast cells through production of 2-acyl-1-lyso-phosphatidylserine in the presence of FcepsilonRI cross-linker. The potency of 2-acyl-1-lyso-phosphatidylserine is almost equal to that of 1-acyl-2-lyso-phosphatidylserine. The enzyme stimulates the histamine release more efficiently when rat peritoneal mast cells are mixed with apoptotic Jurkat cells. Heparin has affinity for PS-PLA1 and completely blocks the stimulatory effect of the enzyme) [Hosono 2001b]
Localisation in Rattus norvegicus: extracellular [Sato 1997]
Source tissue in Rattus norvegicus: platelet [oki 2002, Hosono 2001a]; blood platelet [Sato 1997]
Subunits in Rattus norvegicus: x * 55000, SDS-PAGE [Sato 1997]
Cloning in Rattus norvegicus: expression in Sf9 insect cells [Hosono 2001a]; expression in Sf9 cell [Sato 1997]
Purification in Rattus norvegicus: DEAE-Sepharose, heparin-Sepharose, Blue-sepharose, partially purified [oki 2002]; recombinant PS-PLA1 [Hosono 2001a]; from extracellular medium of thrombin-activated blood platelets [Sato 1997]
Names used in Rattus norvegicus: phosphatidylserine-specific phospholipase A1 [oki 2002]; PS-PLA1 [oki 2002, Hosono 2001a, Hosono 2001b]; phosphatidlyserine-specific phospholipase A1 [Hosono 2001a]; PLA1 [Hosono 2001b]
Specific activity (µmol/min/mg) in Rattus norvegicus: 2.8 recombinant PS-PLA1 [Hosono 2001a]

References:
[oki 2002] oki, J.; Nagai, Y.; Hosono, H.; Inoue, K.; Arai, H. Structure and function of phosphatidylserine-specific phospholipase A1 (2002), Biochim. Biophys. Acta, 1582, 26-32.
[Hosono 2001a] Hosono, H.; Aoki, J.; Nagai, Y.; Bandoh, K.; Ishida, M.; Taguchi, R.; Arai, H.; Inoue, K. Phosphatidylserine-specific phospholipase A1 stimulates histamine release from rat peritoneal mast cells through production of 2-acyl-1-lysophosphatidylserine (2001), J. Biol. Chem., 276, 29664-29670.
[Aoki 2007] Aoki, J.; Inoue, A.; Makide, K.; Saiki, N.; Arai, H. Structure and function of extracellular phospholipase A1 belonging to the pancreatic lipase gene family (2007), Biochimie, 89, 197-204 .
[Hosono 2010] Hosono, H.; Homma, M.; Ogasawara, Y.; Makide, K.; Aoki, J.; Niwata, H.; Watanabe, M.; Inoue, K.; Ohkohchi, N.; Kohda, Y. Expression of phosphatidylserine-specific phospholipase A1 mRNA in human THP-1-derived macrophages (2010), Cell Transplant., 19, 759-764 .
[Nakamura 2010] Nakamura, K.; Igarashi, K.; Ohkawa, R.; Saiki, N.; Nagasaki, M.; Uno, K.; Hayashi, N.; Sawada, T.; Syukuya, K.; Yokota, H.; Arai, H.; Ikeda, H.; Aoki, J.; Yatomi, Y. A novel enzyme immunoassay for the determination of phosphatidylserine-specific phospholipase A1 in human serum samples (2010), Clin. Chim. Acta, 411, 1090-1094 .
[Sawada 2019] Sawada, T.; Kurano, M.; Shirai, H.; Iwasaki, Y.; Tahara, K.; Hayashi, H.; Igarashi, K.; Fujio, K.; Aoki, J.; Yatomi, Y. Serum phosphatidylserine-specific phospholipase A1 as a novel biomarker for monitoring systemic lupus erythematosus disease activity (2019), Int. J. Rheum. Dis., 22, 2059-2066 .
[Sato 1997] Sato, T.; Aokit, J.; Nagai, Y.; Dohmae, N.; Takio, K.; Doi, T.; Arai, H.; Inoue, K. Serine phospholipid-specific phospholipase a that is secreted from activated platelets. A new member of the lipase family (1997), J. Biol. Chem., 272, 2192-2198 .
[Nagai 1999] Nagai, Y.; Aoki, J.; Sato, T.; Amano, K.; Matsuda, Y.; Arai, H.; Inoue, K. An alternative splicing form of phosphatidylserine-specific phospholipase A1 that exhibits lysophosphatidylserine-specific lysophospholipase activity in humans (1999), J. Biol. Chem., 274, 11053-11059 .
[Hosono 2001b] Hosono, H.; Aoki, J.; Nagai, Y.; Bandoh, K.; Ishida, M.; Taguchi, R.; Arai, H.; Inoue, K. Phosphatidylserine-specific phospholipase A1 stimulates histamine release from rat peritoneal mast cells through production of 2-acyl-1-lysophosphatidylserine (2001), J. Biol. Chem., 276, 29664-29670 .
[Hiramatsu 2003] Hiramatsu, T.; Sonoda, H.; Takanezawa, Y.; Morikawa, R.; Ishida, M.; Kasahara, K.; Sanai, Y.; Taguchi, R.; Aoki, J.; Arai, H. Biochemical and molecular characterization of two phosphatidic acid-selective phospholipase A1s, mPA-PLA1alpha and mPA-PLA1beta (2003), J. Biol. Chem., 278, 49438-49447 .
[Guo 2015] Guo, M.; Pei, R.; Yang, Q.; Cao, H.; Wang, Y.; Wu, C.; Chen, J.; Zhou, Y.; Hu, X.; Lu, M.; Chen, X. Phosphatidylserine-specific phospholipase A1 involved in hepatitis C virus assembly through NS2 complex formation (2015), J. Virol., 89, 2367-2377 .